FRK1 (SGD:S000006062)
GO-CAM causal activity model. Organism: Saccharomyces cerevisiae S288C.

Annotated activities:
- FRK1 has protein kinase activity [high throughput direct assay: PMID 16319894]
Other statements:
- FRK1 (located in cytoplasm) [high throughput direct assay: PMID 14562095]